bergamotene biosynthesis II (MetaCyc pathway; reactions matched in BKMS-react)

- (2Z,6Z)-farnesyl diphosphate synthase (EC 2.5.1.92): dimethylallyl diphosphate + 2 isopentenyl diphosphate = 2 diphosphate + (2Z,6Z)-farnesyl diphosphate
   note: natural substrates
   ids: MetaCyc RXN-10481; BRENDA BR49321
- (+)-endo-beta-bergamotene synthase [(2Z,6Z)-farnesyl diphosphate cyclizing] (EC 4.2.3.53): (2Z,6Z)-farnesyl diphosphate = (+)-endo-beta-bergamotene + diphosphate
   note: natural substrates
   ids: MetaCyc RXN-10483; BRENDA BR49348
- (-)-endo-alpha-bergamotene synthase [(2Z,6Z)-farnesyl diphosphate cyclizing] (EC 4.2.3.54): (2Z,6Z)-farnesyl diphosphate = (-)-endo-alpha-bergamotene + diphosphate
   note: natural substrates
   ids: MetaCyc RXN-10482; BRENDA BR49349
Gene names in square brackets are Swiss-Prot proteins with that EC number.